FMOD (Homo sapiens): relations recorded in Comparative Toxicogenomics Database
Pathway Commons computed the links between genes from records about chemicals. Many just mean that two genes share a chemical or a treatment in the cited papers.

FMOD has its expression controlled by INS [PMID 28628672]; NOG [PMID 27188386]; TGFB1 [PMID 30165855]; TP53 [PMID 15016801].
FMOD is affected by 17beta-estradiol [PMID 30165855]; 2,2',4,4'-Tetrabromodiphenyl ether [PMID 31675489]; 2,3,7,8-tetrachlorodibenzodioxine [PMID 20106945, 21632981]; 3,3',5,5'-tetrabromobisphenol A [PMID 31675489]; 3-isobutyl-1-methyl-7H-xanthine [PMID 28628672]; 5-fluorouracil; Arsenic Trioxide [PMID 26705709]; CGP 52608 [PMID 28238834]; T-2 toxin [PMID 31299295, 31863870]; Tungsten carbide [PMID 18078969]; aflatoxin B1 [PMID 27153756]; benzo[a]pyrene [PMID 21871943, 22316170, 27901495]; bisphenol A [PMID 28628672, 31601247, 31675489]; bisphenol F [PMID 28628672]; butanal [PMID 26079696]; cobalt atom [PMID 18078969]; decabromodiphenyl ether [PMID 31675489]; deoxynivalenol [PMID 31863870, 35307453]; dexamethasone [PMID 28628672]; diazepam [PMID 19114084]; dorsomorphin [PMID 27188386]; doxorubicin [PMID 29803840]; entinostat [PMID 27188386]; ethylparaben [PMID 37690743]; fulvestrant [PMID 31601247].
FMOD is affected by hydrogen peroxide [PMID 20044591]; indometacin [PMID 28628672]; phenytoin [PMID 14741686]; propanal [PMID 26079696]; silicon dioxide [PMID 25895662]; urethane [PMID 28818685]; valproic acid [PMID 25979313, 26272509, 27188386].
FMOD is in a complex with RORA.